pacrg (ZFIN:ZDB-GENE-041114-100)
Organism: Danio rerio
Type: Gene Ontology causal activity model

Annotated activities:
- pacrg acts causally upstream of or within determination of left/right symmetry [PMID 29843777]